Reaction: H2O + Cefcapene <-> Substituted beta-amino acid (SABIO-RK)

Escherichia coli: beta-lactamase (EC 3.5.2.6), bla (Q47066). Source: Crystal structure of extended-spectrum beta-lactamase Toho-1: insights into the molecular mechanism for catalytic reaction and substrate specificity expansion (PMID 12962487).
  - Cefcapene + H2O => Substituted beta-amino acid; recombinant; pH 7, 30 °C; kcat 100 s^-1, Km(Cefcapene) 4.6e-05 M, kcat/Km(Cefcapene) 2.2e+06 M^-1 s^-1
Escherichia coli: beta-lactamase (EC 3.5.2.6), blaCTX-M-14 (Q9L5C7). Source: Biochemical characterisation of the CTX-M-14 beta-lactamase (PMID 17207608).
  - H2O + Cefcapene => Substituted beta-amino acid; rate law Michaelis-Menten; recombinant; pH 7, 30 °C; kcat/Km(Cefcapene) 4.4e+06 ± 2e+05 M^-1 s^-1, Km(Cefcapene) 2.5e-05 ± 8e-07 M, kcat 110 ± 40 s^-1